ModelSEED biochemistry: compounds

6-deoxo-24-epicathasterone (cpd23102): formula C28H50O2, charge 0, mass 418.0; SMILES CC(C)[C@@H](C)C[C@H](O)[C@@H](C)[C@H]1CC[C@H]2[C@@H]3CC[C@H]4C[C@@H](O)CC[C@]4(C)[C@H]3CC[C@]12C; InChIKey ZHZKWZJLUNXOSN-VDDNJJGASA-N; MetaCyc CPD-11840
N-(4-hydroxy-3-methoxybenzoyl)-L-glutamate (cpd23104): formula C13H13NO7, charge -2, mass 297.0; SMILES COc1cc(C(=O)N[C@@H](CCC(=O)[O-])C(=O)[O-])ccc1O; InChIKey NAZILJHSHDTNTQ-QMMMGPOBSA-L; synonyms N-(4-hydroxy-3-methoxybenzoyl)-L-glutamic acid; N-vanillate-L-glutamate; vanillate-Glu; MetaCyc CPD-11845; reaction: ATP + L-Glutamate + Vanillate <=> PPi + AMP + H+ + N-(4-hydroxy-3-methoxybenzoyl)-L-glutamate (rxn21192)
BA-Glu (cpd23105): formula C12H11NO5, charge -2, mass 251.0; SMILES O=C([O-])CC[C@H](NC(=O)c1ccccc1)C(=O)[O-]; InChIKey LPJXPACOXRZCCP-VIFPVBQESA-L; synonyms N-benzoyl-L-glutamate; N-benzoyl-L-glutamic acid; MetaCyc CPD-11846; reaction: ATP + L-Glutamate + Benzoate <=> PPi + AMP + H+ + BA-Glu (rxn21193)
4HBA-Glu (cpd23106): formula C12H11NO6, charge -2, mass 267.0; SMILES O=C([O-])CC[C@H](NC(=O)c1ccc(O)cc1)C(=O)[O-]; InChIKey BCQYMCKNCJYKFA-VIFPVBQESA-L; synonyms N-(4-hydroxybenzoyl)-L-glutamate; N-(4-hydroxybenzoyl)-L-glutamic acid; MetaCyc CPD-11847; reaction: ATP + L-Glutamate + 4-Hydroxybenzoate <=> PPi + AMP + H+ + 4HBA-Glu (rxn21194)
scoulerine intermediate I (cpd23107): formula C19H19NO4, charge 0, mass 325.0; SMILES COc1cc2c(cc1O)C1C=c3ccc(OC)c(O)c3=CN1CC2; InChIKey ZGBJAVGJUMJWQK-UHFFFAOYSA-N; MetaCyc CPD-11849
scoulerine intermediate II (cpd23108): formula C19H20NO4, charge 1, mass 325.0; SMILES COc1cc2c(cc1O)CC1=[N+](C2)Cc2c(ccc(O)c2OC)C1; InChIKey XGUUAUNATRYNKA-UHFFFAOYSA-O; MetaCyc CPD-11850
(L)-4-hydroxy-4-methyl-2-oxoglutarate (cpd23110): formula C6H6O6, charge -2, mass 176.0; SMILES CC(O)(CC(=O)C(=O)[O-])C(=O)[O-]; InChIKey YRWAMSXHYBBHFL-ZCFIWIBFSA-L; synonyms (S)-4-hydroxy-4-methyl-2-oxoglutarate; butanedioic acid, 2-hydroxy-2-methyl-; MetaCyc CPD-11854
(D)-4-hydroxy-4-methyl-2-oxoglutarate (cpd23111): formula C6H6O6, charge -2, mass 176.0; SMILES CC(O)(CC(=O)C(=O)[O-])C(=O)[O-]; InChIKey YRWAMSXHYBBHFL-ZCFIWIBFSA-L; synonyms (R)-4-hydroxy-4-methyl-2-oxoglutarate; (R)-HMG; 2-hydroxy-2-methyl-butanedioate; MetaCyc CPD-11855; reaction: (D)-4-hydroxy-4-methyl-2-oxoglutarate <=> 2 Pyruvate (rxn18930)
4-carboxy-2-hydroxypenta-2,4-dienoate (cpd23112): formula C6H4O5, charge -2, mass 158.0; SMILES C=C(/C=C(/O)C(=O)[O-])C(=O)[O-]; InChIKey IPWNMCXZUUQQTP-DUXPYHPUSA-L; synonyms 4-carboxy-2-hydroxypenta-2,4-dienoic acid; MetaCyc CPD-11863; reaction: H2O + 4-[2-(5-Carboxy-2-hydroxy-3-methoxyphenyl)-2-oxoethylidene]-2-hydroxy-2-pentenedioate => H+ + 5-Carboxyvanillic acid + 4-carboxy-2-hydroxypenta-2,4-dienoate (rxn21201)
2,2',3,3'-tetrahydroxy-5,5'-dicarboxybiphenyl (cpd23113): formula C14H8O8, charge -2, mass 306.0; SMILES O=C([O-])c1cc(O)c(O)c(-c2cc(C(=O)[O-])cc(O)c2O)c1; InChIKey AAZQLEYYOHJSIJ-UHFFFAOYSA-L; MetaCyc CPD-11864
(-)-(alphaS,betaR)-GGE (cpd23116): formula C17H20O6, charge 0, mass 320.0; SMILES COc1cc([C@H](O)[C@@H](CO)Oc2ccccc2OC)ccc1O; InChIKey PPZSOILKWHVNNS-SJORKVTESA-N; synonyms (-)-(alphaS,betaR)-guaiacylglycerol-beta-guaiacyl ether; MetaCyc CPD-11867; reaction: NAD + (-)-(alphaS,betaR)-GGE <=> NADH + H+ + (-)-(betaR)-MPHPV (rxn21202)
(+)-(alphaR,betaS)-GGE (cpd23117): formula C17H20O6, charge 0, mass 320.0; SMILES COc1cc([C@@H](O)[C@H](CO)Oc2ccccc2OC)ccc1O; InChIKey PPZSOILKWHVNNS-DLBZAZTESA-N; synonyms (+)-(alphaR,betaS)-guaiacylglycerol-beta-guaiacyl ether; MetaCyc CPD-11868; reaction: NAD + (+)-(alphaR,betaS)-GGE <=> NADH + H+ + (+)-(betaS)-MPHPV (rxn21203)
(-)-(alphaR,betaR)-GGE (cpd23118): formula C17H20O6, charge 0, mass 320.0; SMILES COc1cc([C@@H](O)[C@@H](CO)Oc2ccccc2OC)ccc1O; InChIKey PPZSOILKWHVNNS-IAGOWNOFSA-N; synonyms (-)-(alphaR,betaR)-guaiacylglycerol-beta-guaiacyl ether; MetaCyc CPD-11869; reaction: NAD + (-)-(alphaR,betaR)-GGE <=> NADH + H+ + (-)-(betaR)-MPHPV (rxn21204)
(+)-(alphaS,betaS)-GGE (cpd23119): formula C17H20O6, charge 0, mass 320.0; SMILES COc1cc([C@H](O)[C@H](CO)Oc2ccccc2OC)ccc1O; InChIKey PPZSOILKWHVNNS-IRXDYDNUSA-N; synonyms (+)-(alphaS,betaS)-guaiacylglycerol-beta-guaiacyl ether; MetaCyc CPD-11870; reaction: NAD + (+)-(alphaS,betaS)-GGE <=> NADH + H+ + (+)-(betaS)-MPHPV (rxn21205)
2R-4R-2,4-diaminopentanoate (cpd23123): formula C5H13N2O2, charge 1, mass 132.0; SMILES C[C@@H]([NH3+])C[C@@H]([NH3+])C(=O)[O-]; InChIKey PCEJMSIIDXUDSN-QWWZWVQMSA-O; synonyms (2R,4R)-2,4-diaminopentanoate; MetaCyc CPD-11882
4-methoxycinnamate (cpd23124): formula C10H9O3, charge -1, mass 178.0; SMILES COc1ccc(/C=C/C(=O)[O-])cc1; InChIKey AFDXODALSZRGIH-QPJJXVBHSA-M; synonyms 4-methoxycinnamic acid; p-methoxycinnamate; p-methoxycinnamic acid; trans-4-4ethoxycinnamic acid; MetaCyc CPD-11884
K-252a (cpd23125): formula C27H21N3O5, charge 0, mass 467.0; SMILES COC(=O)[C@]1(O)CC2O[C@]1(C)n1c3ccccc3c3c4c(c5c6ccccc6n2c5c31)C(=O)NC4; InChIKey KOZFSFOOLUUIGY-TZFXDJNOSA-N; synonyms K252a; MetaCyc CPD-11887; reaction: K-252b + Methylated-methyl-acceptors <=> K-252a + Demethylated-methyl-acceptors (rxn21224)
K-252d (cpd23126): formula C26H23N3O5, charge 0, mass 457.0; SMILES C[C@@H]1OC(n2c3ccccc3c3c4c(c5c6ccccc6[nH]c5c32)CNC4=O)[C@H](O)[C@H](O)[C@H]1O; InChIKey FYQXRIMLEOPQQP-KBUURLSPSA-N; synonyms K252d; MetaCyc CPD-11888; reaction: dTDP-rhamnose + K-252c <=> H+ + dTDP + K-252d (rxn21221)
TDP-2-deoxy-5-keto-dihydrostreptose (cpd23129): formula C16H21N2O15P2, charge -3, mass 546.0; SMILES Cc1cn([C@H]2C[C@H](O)[C@@H](COP(=O)([O-])OP(=O)([O-])O[C@@H]3C[C@](O)(C(=O)[O-])[C@H](C)O3)O2)c(=O)[nH]c1=O; InChIKey PCPWBAPCDVKUNQ-GSARERDTSA-K; synonyms dTDP-2-deoxy-5-keto-dihydrostreptose; MetaCyc CPD-11892; reaction: K-252c + TDP-2-deoxy-5-keto-dihydrostreptose <=> H+ + dTDP + 2-deoxy-5-keto-dihydrostreptosyl-K252c (rxn21222)
TDP-2-deoxy-dihydrostreptose (cpd23136): formula C16H24N2O14P2, charge -2, mass 532.0; SMILES Cc1cn([C@H]2C[C@H](O)[C@@H](COP(=O)([O-])OP(=O)([O-])O[C@@H]3C[C@@](O)(CO)[C@H](C)O3)O2)c(=O)[nH]c1=O; InChIKey ICRULNVTLVURPM-SAXFHOJMSA-L; synonyms dTDP-2-deoxy-dihydrostreptose; MetaCyc CPD-11900
7-hydroxystaurosporine (cpd23140): formula C28H27N4O4, charge 1, mass 482.0; SMILES C[NH2+][C@@H]1C[C@H]2O[C@@](C)([C@@H]1OC)n1c3ccccc3c3c4c(c5c6ccccc6n2c5c31)C(=O)N[C@@H]4O; InChIKey PBCZSGKMGDDXIJ-HQCWYSJUSA-O; synonyms UCN-01; MetaCyc CPD-11911
archaetidylethanolamine (cpd23146): formula C45H78NO6P, charge 0, mass 759.0; SMILES CC(C)=CCC/C(C)=C/CC/C(C)=C/CC/C(C)=C/COC[C@@H](COP(=O)([O-])OCC[NH3+])OC/C=C(\C)CC/C=C(\C)CC/C=C(\C)CCC=C(C)C; InChIKey DSANZEHUTZKIEB-JOSSBAKDSA-N; synonyms 2,3-bis-O-geranylgeranyl-sn-glycero-1-phosphoethanolamine; 2-azaniumylethyl (2S)-2,3-bis{[(2E,6E,10E)-3,7,11,15-tetramethylhexadeca-2,6,10,14-tetraen-1-yl]oxy}propyl phosphate; unsaturated archaetidylethanolamine; MetaCyc CPD-11919; ChEBI 134176; reaction: H+ + archaetidylserine => CO2 + archaetidylethanolamine (rxn21234)
deferrioxamine E (cpd23159): formula C27H48N6O9, charge 0, mass 600.0; SMILES O=C1CCC(=O)N(O)CCCCCNC(=O)CCC(=O)N(O)CCCCCNC(=O)CCC(=O)N(O)CCCCCN1; InChIKey NHKCCADZVLTPPO-UHFFFAOYSA-N; synonyms desferrioxamine E; nocardamin; nocardamine; MetaCyc CPD-11957; reaction: ATP + deferrioxamine G => PPi + AMP + H+ + deferrioxamine E (rxn21297)
alpha-CEHC (cpd23163): formula C16H21O4, charge -1, mass 278.0; SMILES Cc1c(C)c2c(c(C)c1O)CCC(C)(CCC(=O)[O-])O2; InChIKey AXODOWFEFKOVSH-UHFFFAOYSA-M; synonyms alpha-carboxyethylhydroxychroman; MetaCyc CPD-11962; reaction: 5'-alpha-CMBHC => alpha-CEHC (rxn21305)
putrebactin (cpd23167): formula C16H28N4O6, charge 0, mass 372.0; SMILES O=C1CCC(=O)N(O)CCCCNC(=O)CCC(=O)N(O)CCCCN1; InChIKey ONQBBCUWASUJGE-UHFFFAOYSA-N; MetaCyc CPD-11967; reaction: ATP + pre-putrebactin => PPi + AMP + H+ + putrebactin (rxn21309)
alcaligin (cpd23168): formula C16H28N4O8, charge 0, mass 404.0; SMILES O=C1CCC(=O)N(O)CC[C@H](O)CNC(=O)CCC(=O)N(O)CC[C@H](O)CN1; InChIKey OZZLZFXDNDCIOU-RYUDHWBXSA-N; MetaCyc CPD-11968; reaction: ATP + pre-alcaligin => PPi + AMP + H+ + alcaligin (rxn21312)
bisucaberin (cpd23169): formula C18H32N4O6, charge 0, mass 400.0; SMILES O=C1CCC(=O)N(O)CCCCCNC(=O)CCC(=O)N(O)CCCCCN1; InChIKey GTADQMQBQBOJIO-UHFFFAOYSA-N; MetaCyc CPD-11970; reaction: ATP + pre-bisucaberin => PPi + AMP + H+ + bisucaberin (rxn21313)
(2Z,6Z,10E)-tetraprenyl diphosphate (cpd23174): formula C20H34O7P2, charge -2, mass 450.0; SMILES CC(C)=CCC/C(C)=C/CC/C(C)=C\CC/C(C)=C\COP(=O)([O-])OP(=O)([O-])O; InChIKey OINNEUNVOZHBOX-MVRGCTHJSA-L; synonyms 2,6-cis,10-trans-tetraprenyl diphosphate; omega,E,Z,Z-tetraprenyl diphosphate; MetaCyc CPD-11977; reaction: Isopentenyldiphosphate + (2Z,6Z,10E)-tetraprenyl diphosphate => PPi + (2Z,6Z,10Z,14E)-pentaprenyl diphosphate (rxn21316)
(2Z,6Z,10Z,14Z,18Z,22Z,26E)-octaprenyl diphosphate (cpd23178): formula C40H66O7P2, charge -2, mass 722.0; SMILES CC(C)=CCC/C(C)=C/CC/C(C)=C\CC/C(C)=C\CC/C(C)=C\CC/C(C)=C\CC/C(C)=C\CC/C(C)=C\COP(=O)([O-])OP(=O)([O-])O; InChIKey IKKLDISSULFFQO-RBOJCQFOSA-L; synonyms omega, mono-E, poly-Z-octaprenyl diphosphate; omega, mono-trans, poly-cis-octaprenyl diphosphate; MetaCyc CPD-11982; reaction: Isopentenyldiphosphate + (2Z,6Z,10Z,14Z,18Z,22E)-heptaprenyl diphosphate => PPi + (2Z,6Z,10Z,14Z,18Z,22Z,26E)-octaprenyl diphosphate (rxn21319)
(2Z,6Z,10Z,14Z,18Z,22Z,26Z,30E)-nonaprenyl diphosphate (cpd23179): formula C45H74O7P2, charge -2, mass 790.0; SMILES CC(C)=CCC/C(C)=C/CC/C(C)=C\CC/C(C)=C\CC/C(C)=C\CC/C(C)=C\CC/C(C)=C\CC/C(C)=C\CC/C(C)=C\COP(=O)([O-])OP(=O)([O-])O; InChIKey IVLBHBFTRNVIAP-ZBQRTYRCSA-L; synonyms omega, mono-E, poly-Z-nonaprenyl diphosphate; omega, mono-trans, poly-cis-nonaprenyl diphosphate; MetaCyc CPD-11983
(2-cis, 6,10,14-trans)-pentaprenyl diphosphate (cpd23180): formula C25H42O7P2, charge -2, mass 518.0; SMILES CC(C)=CCC/C(C)=C/CC/C(C)=C/CC/C(C)=C/CC/C(C)=C\COP(=O)([O-])OP(=O)([O-])O; InChIKey JMVSBFJBMXQNJW-FBKZNXDGSA-L; synonyms (2Z, 6E,10E,14E)-pentaprenyl diphosphate; omega tri-trans,mono-cis-pentaprenyl diphosphate; poly-trans,mono-cis-pentaprenyl diphosphate; MetaCyc CPD-11988
2-trans,6-cis-farnesyl diphosphate (cpd23181): formula C15H26O7P2, charge -2, mass 382.0; SMILES CC(C)=CCC/C(C)=C\CC/C(C)=C/COP(=O)([O-])OP(=O)([O-])O; InChIKey VWFJDQUYCIWHTN-GNESMGCMSA-L; synonyms (2E,6Z)-farnesyl diphosphate; 2E, 6Z farnesyl pyrophosphate; omega,Z,E farensyl diphosphate; MetaCyc CPD-11990
Pt2+ (cpd23182): formula Pt, charge 2, mass 195.0; SMILES [Pt+2]; InChIKey HRGDZIGMBDGFTC-UHFFFAOYSA-N; synonyms PtII; MetaCyc CPD-11991
1,2-butanediol (cpd23189): formula C4H10O2, charge 0, mass 90.0; SMILES CCC(O)CO; InChIKey BMRWNKZVCUKKSR-UHFFFAOYSA-N; synonyms butane-1,2-diol; MetaCyc CPD-12010
6-hydroxymelatonin sulfate ester (cpd23191): formula C13H15N2O6S, charge -1, mass 328.0; SMILES COc1cc2c(CCNC(C)=O)c[nH]c2cc1OS(=O)(=O)[O-]; InChIKey QQEILXDLZRLTME-UHFFFAOYSA-M; synonyms 6-hydroxymelatoninsulfate; 6-sulfatoxymelatonin; 6-sulphatoxymelatonin; acetamide, N-(2-(5-methoxy-6-(sulfooxy)-1H-indol-3-yl)ethyl)-; MetaCyc CPD-12015; reaction: Adenosine 3-5-bisphosphate + H+ + 6-hydroxymelatonin sulfate ester => 3-phosphoadenylylsulfate + 6-Hydroxymelatonin (rxn21359)
N-acetyl-5-hydroxytryptamine glucuronide (cpd23192): formula C18H21N2O8, charge -1, mass 394.0; SMILES CC(=O)NCCc1c[nH]c2ccc(O[C@@H]3O[C@H](C(=O)[O-])[C@@H](O)[C@H](O)[C@H]3O)cc12; InChIKey DRKQFNYKSNWOTC-RNGZQALNSA-M; synonyms N-acetyl-serotonin glucuronide; MetaCyc CPD-12016; reaction: UDPglucuronate + N-Acetylserotonin => UDP + H+ + N-acetyl-5-hydroxytryptamine glucuronide (rxn21361)
N-acetyl-5-hydroxytryptamine sulfate (cpd23193): formula C12H13N2O5S, charge -1, mass 298.0; SMILES CC(=O)NCCc1c[nH]c2ccc(OS(=O)(=O)[O-])cc12; InChIKey UCAJZNVFRVLULS-UHFFFAOYSA-M; synonyms N-acetyl-serotonin sulfate; MetaCyc CPD-12017; reaction: Adenosine 3-5-bisphosphate + H+ + N-acetyl-5-hydroxytryptamine sulfate => 3-phosphoadenylylsulfate + N-Acetylserotonin (rxn21360)